Swainston2016 - Reconstruction of human metabolic network (Recon 2.2) (BioModels MODEL1603150001): Pyruvate metabolism
Organism: Homo sapiens
30 reactions and 40 genes.

- H2O + acetyl-CoA(4-) -> H+ + coenzyme A(4-) + acetate in the cytoplasm. acetyl-CoA hydrolase (EC 3.1.2.1), encoded by ACOT12 [HGNC:24436]. PMID 16951743, 16951744, 6109001. NCD. measured in rat brain; 78.7 % identical enzyme cloned from human liver cDNA
- H2O + (R)-S-lactoylglutathionate(1-) -> H+ + (R)-lactate + glutathionate(1-) in the mitochondrion. hydroxyacylglutathione hydrolase, mitochondrial (EC 3.1.2.6), encoded by HAGH [HGNC:4805]. PMID 15117945, 8550579.
- H2O + NAD(1-) + (R)-lactaldehyde -> 2 H+ + NADH(2-) + (R)-lactate in the mitochondrion. lactaldehyde dehydrogenase, mitochondrial (EC 1.2.1.3), encoded by ALDH2 [HGNC:404] or ALDH4A1 [HGNC:406] or ALDH1B1 [HGNC:407] or ALDH5A1 [HGNC:408] or ALDH6A1 [HGNC:7179] or ALDH18A1 [HGNC:9722]. PMID 15987839, 2296157, 6487654. JLR- added irreversible form of LCAD added rxn for D-lac - NCD
- NAD(1-) + (S)-lactate <-> H+ + NADH(2-) + pyruvate in the mitochondrion. L-lactate dehydrogenase (EC 1.1.1.27), encoded by LDHD [HGNC:19708] or LDHA [HGNC:6535] or LDHB [HGNC:6541]. PMID 15987839, 9927705. This follows the convention of L-LACtm Also see LDL_D.
- pyruvate + ATP(4-) + hydrogencarbonate -> H+ + ADP(3-) + phosphate + oxaloacetate(2-) in the mitochondrion. pyruvate carboxylase (EC 6.4.1.1), encoded by PC [HGNC:8636]. PMID 6548474. TV Metabolism at a glance
- H2O + NAD(1-) + (S)-lactaldehyde -> 2 H+ + NADH(2-) + (S)-lactate in the mitochondrion. lactaldehyde dehydrogenase, mitochondrial (EC 1.2.1.3), encoded by ALDH2 [HGNC:404] or ALDH4A1 [HGNC:406] or ALDH1B1 [HGNC:407] or ALDH5A1 [HGNC:408] or ALDH6A1 [HGNC:7179] or ALDH18A1 [HGNC:9722]. PMID 15987839, 2296157, 6487654.
- NAD(1-) + (S)-malate(2-) -> CO2 + NADH(2-) + pyruvate in the mitochondrion. malic enzyme (NAD), mitochondrial (EC 1.1.1.40), encoded by ME2 [HGNC:6984].
- NADP(3-) + (S)-malate(2-) -> NADPH(4-) + CO2 + pyruvate in the mitochondrion. malic enzyme (NADP), mitochondrial (EC 1.1.1.40), encoded by ME2 [HGNC:6984] or ME3 [HGNC:6985]. PMID 1993674.
- glycerone phosphate(2-) -> phosphate + methylglyoxal in the cytoplasm. methylglyoxal synthase (EC 4.2.3.3), no gene assigned. PMID 1537826, 16037240, 8853285. Previously EC 4.2.99.11 this rxn represents the enzymatic conversion or non-enzymatic fragmentation of dhap to mthgxl - NCD
- H+ + NADPH(4-) + methylglyoxal -> NADP(3-) + hydroxyacetone in the cytoplasm. aldose reductase (methylglyoxal) (EC 1.1.1.21), encoded by AKR1A1 [HGNC:380] or AKR1B1 [HGNC:381] or AKR7A2 [HGNC:389]. PMID 12071861, 1537826, 9823300.
- dioxygen + H+ + NADPH(4-) + hydroxyacetone -> 2 H2O + NADP(3-) + methylglyoxal in the cytoplasm. acetol monooxygenase, encoded by CYP2E1 [HGNC:2631]. PMID 8853285, 1537826, 16037240. stoichiometry described in Thornalley PJ. Gen Pharmacol. 1996 Jun;27(4):565-73. PMID: 8853285 NCD
- H+ + NADH(2-) + methylglyoxal -> NAD(1-) + (R)-lactaldehyde in the cytoplasm. D-Lactaldehyde:NAD+ 1-oxidoreductase (EC 1.1.1.21), encoded by AKR1B1 [HGNC:381]. PMID 12071861, 9823300.
- NAD(1-) + (R)-lactaldehyde + glutathionate(1-) <-> H+ + NADH(2-) + (R)-S-lactoylglutathionate(1-) in the cytoplasm. D-Lactaldehyde:NAD+ oxidoreductase (glutathione-formylating) (EC 1.1.1.1), encoded by ADH5 [HGNC:253]. EC 1.2.1.1 NCD
- H2O + (R)-S-lactoylglutathionate(1-) -> H+ + glutathionate(1-) + (R)-lactate in the cytoplasm. hydroxyacylglutathione hydrolase (EC 3.1.2.6), encoded by HAGHL [HGNC:14177] or HAGH [HGNC:4805]. PMID 15117945, 8550579.
- methylglyoxal + glutathionate(1-) -> (R)-S-lactoylglutathionate(1-) in the cytoplasm. lactoylglutathione lyase (EC 4.4.1.5), encoded by GLO1 [HGNC:4323]. PMID 7684374, 8449929.
- NAD(1-) + (R)-lactate <-> H+ + pyruvate + NADH(2-) in the cytoplasm. D-lactate dehydrogenase (EC 1.1.1.28), encoded by LDHD [HGNC:19708]. PMID 11955284, 12127981. See also LDL_L. D-lactate metabolism measured in rat mitochondria; probably depend on D-LDH activity in matrix plus transport activity across mitochondrial membrane; putative human D-LDH cloned ; D-lactate formed in nanomolar concentrations via the methylglyoxal pathway; D- -hydroxy acid dehydrogenase (EC 1.1.99.6)
- H+ + NADH(2-) + (R)-lactaldehyde -> NAD(1-) + (R)-propane-1,2-diol in the cytoplasm. Propane-1,2-diol:NAD+ 1-oxidoreductase (EC 1.1.1.21), encoded by AKR1B1 [HGNC:381]. PMID 12071861, 9823300.
- NAD(1-) + (S)-propane-1,2-diol -> H+ + NADH(2-) + (S)-lactaldehyde in the cytoplasm. alcohol dehydrogenase (L-1,2-propanediol) (EC 1.1.1.1), encoded by ADHFE1 [HGNC:16354] or (ADH1A [HGNC:249] and ADH1B [HGNC:250]) or (ADH1A [HGNC:249] and ADH1C [HGNC:251]) or ADH1A [HGNC:249] or (ADH1B [HGNC:250] and ADH1C [HGNC:251]) or ADH1B [HGNC:250] or ADH1C [HGNC:251] or ADH4 [HGNC:252] or ADH5 [HGNC:253] or ADH6 [HGNC:255] or ADH7 [HGNC:256] or PTGR3 [HGNC:28697]. PMID 15987839, 2296157.
- NAD(1-) + (S)-lactaldehyde -> H+ + NADH(2-) + methylglyoxal in the cytoplasm. alcohol dehydrogenase (L-lactaldehyde) (EC 1.2.1.49), encoded by ADHFE1 [HGNC:16354] or (ADH1A [HGNC:249] and ADH1B [HGNC:250]) or (ADH1A [HGNC:249] and ADH1C [HGNC:251]) or ADH1A [HGNC:249] or (ADH1B [HGNC:250] and ADH1C [HGNC:251]) or ADH1B [HGNC:250] or ADH1C [HGNC:251] or ADH4 [HGNC:252] or ADH5 [HGNC:253] or ADH6 [HGNC:255] or ADH7 [HGNC:256] or PTGR3 [HGNC:28697]. PMID 15987839, 2296157.
- H2O + NADP(3-) + methylglyoxal <-> 2 H+ + pyruvate + NADPH(4-) in the cytoplasm. 2-Oxopropanal:NADP+ oxidoreductase Pyruvate metabolism EC:1.2.1.49, no gene assigned. PMID 20958, 4383524, 4391087, 6014, 7107625, 7107626, 7144586, 7763257, 7993370. IT added 2 protons (are there really 2 protons produced?)
- dioxygen + H+ + NADPH(4-) + Acetone -> H2O + NADP(3-) + hydroxyacetone in the cytoplasm. acetone monooxygenase, encoded by CYP2E1 [HGNC:2631]. PMID 8853285, 1537826, 16037240. stoichiometry described in Thornalley PJ. Gen Pharmacol. 1996 Jun;27(4):565-73. PMID: 8853285 NCD
- H+ + NADPH(4-) + hydroxyacetone -> NADP(3-) + (S)-propane-1,2-diol in the cytoplasm. aldose reductase (acetol) (EC 1.1.1.21), encoded by AKR1A1 [HGNC:380] or AKR1B1 [HGNC:381] or AKR7A2 [HGNC:389]. PMID 12071861, 1537826, 9823300.
- NADP(3-) + (S)-malate(2-) -> pyruvate + NADPH(4-) + CO2 in the cytoplasm. malic enzyme (NADP) (EC 1.1.1.40), encoded by ME1 [HGNC:6983]. PMID 1993674.
- H+ + NADPH(4-) + (R)-lactaldehyde -> NADP(3-) + (R)-propane-1,2-diol in the cytoplasm. Propane-1,2-diol:NADP+ 1-oxidoreductase (EC 1.1.1.21), encoded by AKR1A1 [HGNC:380] or AKR1B1 [HGNC:381] or AKR7A2 [HGNC:389]. PMID 12071861, 1537826, 9823300.
- H2O + NAD(1-) + (S)-lactaldehyde -> 2 H+ + NADH(2-) + (S)-lactate in the cytoplasm. lactaldehyde dehydrogenase (EC 1.2.1.21), encoded by ALDH1A2 [HGNC:15472] or ALDH1A1 [HGNC:402] or ALDH3A2 [HGNC:403] or ALDH3A1 [HGNC:405] or ALDH1A3 [HGNC:409] or ALDH3B1 [HGNC:410] or ALDH3B2 [HGNC:411] or ALDH9A1 [HGNC:412] or ALDH7A1 [HGNC:877]. PMID 15987839, 2296157, 6487654. JLR- added irreversible form of LCAD
- 2 ferricytochrome c [mitochondrion] + (S)-lactate [cytoplasm] -> 2 H+ [cytoplasm] + pyruvate [cytoplasm] + 2 ferrocytochrome c [mitochondrion]. L-Lactate dehydrogenase, cytosolic/mitochondrial, encoded by CYB5D1 [HGNC:26516]. PMID 18831974. NCD/TDV. This reaction exists in yeast, but no evidence could be found this exists in humans. However, there may be intramitochondrial lactate dehydrogenase and lactate transport into mitochondria
- H2O + NAD(1-) + (R)-lactaldehyde -> 2 H+ + NADH(2-) + (R)-lactate in the cytoplasm. lactaldehyde dehydrogenase (EC 1.2.1.21), encoded by ALDH1A2 [HGNC:15472] or ALDH1A1 [HGNC:402] or ALDH3A2 [HGNC:403] or ALDH3A1 [HGNC:405] or ALDH1A3 [HGNC:409] or ALDH3B1 [HGNC:410] or ALDH3B2 [HGNC:411] or ALDH9A1 [HGNC:412] or ALDH7A1 [HGNC:877]. PMID 15987839, 2296157, 6487654. JLR- added irreversible form of LCAD
- glyceraldehyde 3-phosphate(2-) -> phosphate + methylglyoxal in the cytoplasm. methyglyoxylate synthase 2 (from g3p) (EC 4.2.3.3), no gene assigned. PMID 1537826, 16037240, 8853285. this rxn also represents the enzymatic conversion or non-enzymatic fragmentation of g3p to mthgxl - NCD
- H2O + acetyl-CoA(4-) -> H+ + coenzyme A(4-) + acetate in the mitochondrion. Acetyl-CoA hydrolase Pyruvate metabolism EC:3.1.2.1, no gene assigned. PMID 11322891, 12545200, 16951743, 34392, 6151837, 7696329.
- dUMP(2-) [mitochondrion] -> dUMP(2-) [cytoplasm]. Transport reaction, no gene assigned. PMID 12657464, 14519855, 16194150.